A KEGG ortholog group

Name of this ortholog: antitoxin YxxD
KEGG ortholog K21494
Symbol: yxxD

[Genes in model organisms]
Bacillus subtilis subsp. subtilis 168: yxxD
